Selenomethionine
Oncorhynchus mykiss, Comparative Toxicogenomics Database, MeSH D012645

Selenomethionine results in increased expression of mRNA:
- CYP11A1, ESR1, HSD3B1, STAR, ZRP (PMID 21762653)
- MC2R, TSPO (PMID 21963595)

Selenomethionine results in increased activity of protein:
- CAT (PMID 22342462)

Selenomethionine results in decreased expression of mRNA:
- ESR2 (PMID 21762653)
